One subsystem of iLB1027_lipid, a genome-scale metabolic model of Phaeodactylum tricornutum CCAP 1055/1: 1 reaction and 1 gene.

- Beta-Aminopropion aldehyde + H2O + NAD+ -> Beta-Alanine + 2 H+ + NADH in the cytosol. Beta-Aminopropion aldehyde NAD+ oxidoreductase, encoded by PHATRDRAFT_16540. MetaNetX MNXR95891.

Subsystem: Metabolism of other amino acids: beta-Alanine metabolism